SEED subsystem: Terminal cytochrome C oxidases

Overview:
In many bacteria the electron transport is highly diversified and there is more than one terminal respiratory oxidase and different combinations of these complexes can present in one organism (for a recent review, see J. Bacteriol..2001; 183: 6151-6498). Terminal cytochrome oxidases exchange electrons either with the quinione pool or directly with cytochromes, depending on their redox potential.
The best-characterized terminal oxidases are those that are homologous to the aa3-type cytochrome c oxidases of mitochondria. The latter and bb3 (alternative) types of terminal oxidases are included in the Subsystem ‘Terminal cytochrome c oxidases’ and are excluded from from this subsystem arbitrary because of the high volume of functional roles in both subsystem